ARPC5: innate immunity interactions
Curated in InnateDB. Organism: Homo sapiens.

- ARPC5 interacts with ELAVL1 (physical association; ARPC5 rna). anti bait coimmunoprecipitation, epithelial cell, cervical cancer cell line, PMID 19322201
- IL7R interacts with ARPC5 (physical association). anti bait coimmunoprecipitation, CD4-positive helper T cell, PMID 20167604